Organism: Homo sapiens
EC: 1.1.1.-; 1.1.1.357; 1.1.1.225; 1.1.1.50

Function:
Catalyzes the transformation of the potent androgen dihydrotestosterone (DHT) into the less active form, 5-alpha-androstan-3-alpha,17-beta-diol (3-alpha-diol). Also has some 20-alpha-hydroxysteroid dehydrogenase activity. The biotransformation of the pesticide chlordecone (kepone) to its corresponding alcohol leads to increased biliary excretion of the pesticide and concomitant reduction of its neurotoxicity since bile is the major excretory route.

Reactions catalysed:
7a-Hydroxy-5b-cholestan-3-one => 3a,7a-Dihydroxy-5b-cholestane
11b,21-Dihydroxy-3,20-oxo-5b-pregnan-18-al + NADPH => 3a,11b,21-Trihydroxy-20-oxo-5b-pregnan-18-al + NADP
Tetrahydrocorticosterone + NADP <=> 11b,21-Dihydroxy-5b-pregnane-3,20-dione + NADPH
3a,21-Dihydroxy-5b-pregnane-11,20-dione + NADP => 21-Hydroxy-5b-pregnane-3,11,20-trione + NADPH + Hydrogen Ion
Tetrahydrocortisone + NADP <=> 17a,21-Dihydroxy-5b-pregnane-3,11,20-trione + NADPH + Hydrogen Ion
Tetrahydrocortisol + NADP <=> Dihydrocortisol + NADPH + Hydrogen Ion
3a-Hydroxy-5b-pregnane-20-one + NADP <=> 5a-Pregnane-3,20-dione + NADPH + Hydrogen Ion
7a-Hydroxy-5b-cholestan-3-one + NAD => 3a,7a-Dihydroxy-5b-cholestane + NADP
7a,12a-Dihydroxy-5b-cholestan-3-one + NADP => 5-b-Cholestane-3a ,7a ,12a-triol + NADPH
Etiocholanedione  + NADH + Hydrogen Ion => Etiocholanolone + NAD
Androstanedione + NADH + Hydrogen Ion => Androsterone + NAD

Enzyme or complex: Aldo-keto reductase family 1 member C4 (AKR1C4, UniProt P17516)